# TAF10 (TATA-box binding protein associated factor 10)

Organism: Homo sapiens
Source: PhosphoSitePlus regulatory sites

Modified sites with a known effect (1):
- K189 trimethylation: GSSRSKSkDRKYTLT | process: transcription, induced | note: oxidation inhibits transcription | PMID 25959397

Protein type: Nuclear receptor co-regulator; Transcription initiation complex
UniProt: Q12962
